Curated chemical-gene interactions, Comparative Toxicogenomics Database
Organism: Oryctolagus cuniculus

Interactions in context:
- the compound inhibits the reaction [ABCG2 protein results in increased secretion of bisbenzimide ethoxide trihydrochloride] (PMID 27288731)

Compound: diflufenican (MeSH C072847)
